(19E)-17,18-epoxy-17-hydroxycur-19-ene N-acetyltransferase
Rhea reaction RHEA:80915

Enzyme classification: EC 2.3.1.326, (19E)-17,18-epoxy-17-hydroxycur-19-ene N-acetyltransferase
Equation: 17,18-epoxy-17-hydroxycur-19-ene + acetyl-CoA = diaboline + CoA
Left side:
- 17,18-epoxy-17-hydroxycur-19-ene [17,18-epoxy-17-hydroxycur-19-ene(1+)]: CHEBI:231746; formula C19H23N2O2, charge 1; SMILES OC1OCC=C2C[NH+]3CC[C@]45c6ccccc6N[C@H]4[C@H]1[C@H]2C[C@H]35
- acetyl-CoA [acetyl-CoA(4−)]: CHEBI:57288; formula C23H34N7O17P3S, charge -4; SMILES CC(=O)SCCNC(=O)CCNC(=O)[C@H](O)C(C)(C)COP(=O)([O-])OP(=O)([O-])OC[C@H]1O[C@@H](n2cnc3c(N)ncnc32)[C@H](O)[C@@H]1OP(=O)([O-])[O-]
Right side:
- diaboline [N-acetyl-Wieland-Gumlich aldehyde(1+)]: CHEBI:231747; formula C21H25N2O3, charge 1; SMILES CC(=O)N1c2ccccc2[C@@]23CC[NH+]4CC5=CCOC(O)[C@@H]([C@H]12)[C@H]5C[C@H]43
- CoA [coenzyme A(4−)]: CHEBI:57287; formula C21H32N7O16P3S, charge -4; SMILES CC(C)(COP(=O)([O-])OP(=O)([O-])OC[C@H]1O[C@@H](n2cnc3c(N)ncnc32)[C@H](O)[C@@H]1OP(=O)([O-])[O-])[C@@H](O)C(=O)NCCC(=O)NCCS
Reaction SMILES (left to right): [H][C@@]12NC3=CC=CC=C3[C@@]13CC[NH+]1CC4=CCOC(O)[C@]2([H])[C@@]4([H])C[C@]13[H].CC(=O)SCCNC(=O)CCNC(=O)[C@H](O)C(C)(C)COP(=O)([O-])OP(=O)([O-])OC[C@H]1O[C@@H](N2C=NC3=C2N=CN=C3N)[C@H](O)[C@@H]1OP(=O)([O-])[O-]>>[H][C@]12C(O)OCC=C3C[NH+]4CC[C@@]5(C6=CC=CC=C6N(C(C)=O)[C@]51[H])[C@]4([H])C[C@@]32[H].CC(C)(COP(=O)([O-])OP(=O)([O-])OC[C@H]1O[C@@H](N2C=NC3=C2N=CN=C3N)[C@H](O)[C@@H]1OP(=O)([O-])[O-])[C@@H](O)C(=O)NCCC(=O)NCCS
Status: approved, chemically balanced.
Cross-references: MetaCyc RXN-24559; KEGG R13335

Enzymes curated in Swiss-Prot (1 proteins, 1 organisms):
- Strychnos sp: AT, Diaboline synthase (P0DXG0; physiological direction left-to-right; experimental; PMID:35794473)

Literature: PMID:35794473
